Pathway figure: Dysregulation of amino acid metabolism and endothelial nitric oxide synthase (eNOS) uncoupling in the aging endothelium
Paper: Impacts of aging and fluid shear stress on vascular endothelial metabolism and atherosclerosis development. Wei-Li Wang, et al. J Biomed Sci. 2025;32(NA). PMC12403445, F4

Caption: Dysregulation of amino acid metabolism and endothelial nitric oxide synthase (eNOS) uncoupling in the aging endothelium. This diagram illustrates how aging orchestrates key alterations in amino acid metabolism, ultimately leading to eNOS uncoupling and impaired nitric oxide (NO) production. The central pathway depicts l-Arginine as the substrate for eNOS to generate NO. However, aging drives several detrimental changes: it increases arginase activity, which competes with eNOS for l-Arginine; it promotes the accumulation of asymmetric dimethylarginine (ADMA), an endogenous eNOS inhibitor that directly impedes its function; and through oxidative stress (OXs), it causes the oxidation of essential cofactor tetrahydrobiopterin (BH4) to dihydrobiopterin (BH2), further impairing eNOS coupling. Furthermore, the accumulation of Glutamine and Branched-Chain Amino Acids (BCAAs), aggravated by aging, also contributes to eNOS uncoupling. In this figure, red arrows and text predominantly indicate processes or molecules that are increased or upregulated with aging or under conditions of oxidative stress, often culminating in eNOS uncoupling and reduced NO production. Conversely, green inhibitory lines represent detrimental inhibitory effects caused by aging, ultimately leading to harmful changes that result in eNOS uncoupling. The overall interplay within this metabolic network demonstrates how aging-induced metabolic shifts exacerbate oxidative stress, leading to endothelial dysfunction primarily through eNOS uncoupling. GPTCH guanosine triphosphate cyclohydrolase, DHFR dihydrofolate reductase, GSH glutathione, GSSG glutathione disulfide, SAM S-adenosylmethionine, SAH S-asenosylhomocysteine, hCYS homocysteine, DDAH dimethylarginine dimethylaminohydrolase, Me-group methyl-group
